FOXL2NB (Homo sapiens): relations recorded in Comparative Toxicogenomics Database

FOXL2NB is affected by N(alpha)-methyl-L-tryptophan [PMID 31054353]; benzo[a]pyrene [PMID 27901495]; bisphenol A [PMID 31715268]; cisplatin [PMID 27392435]; cyclosporin A [PMID 27989131]; ethylparaben [PMID 37690743]; testosterone [PMID 33359661]; valproic acid [PMID 29154799].